Defective CYP17A1 causes AH5

Organism: Homo sapiens
Source: Reactome R-HSA-5579028

Part of: Metabolic disorders of biological oxidation enzymes

Steroid 17-alpha-hydroxylase/17,20 lyase (CYP17A1) mediates both 17-alpha-hydroxylase and 17,20-lyase activity, allowing the adrenal glands and gonads to synthesise both 17-alpha-hydroxylated glucocorticoids and sex steroids respectively (Kagimoto et al. 1998). Defects in CYP17A1 can cause Adrenal hyperplasia 5 (AH5), a form of congenital adrenal hyperplasia (CAH), a common recessive disease due to defective synthesis of cortisol and sex steroids. Common symptoms include mild hypocortisolism, ambiguous genitalia in genetic males or failure of the ovaries to function at puberty in genetic females, metabolic alkalosis due to hypokalemia and low-renin hypertension. CYP17A1 can have defects in either or both of 17-alpha-hydroxylase and 17,20-lyase activities thus patients can show combined partial 17-alpha-hydroxylase/17,20-lyase deficiency or isolated 17,20-lyase deficiency traits (Yanase et al. 1992, Kater & Biglieri 1994, Fluck & Miller 2006, Miller 2012).
PMID: 16915000, 22217842, 8070426, 2843762, 22072737

Steps (the source gives no order):

Step 1. Defective CYP17A1 does not 17-hydroxylate P4
Steroid 17-alpha-hydroxylase/17,20 lyase (CYP17A1) mediates both 17-alpha-hydroxylase and 17,20-lyase activity, allowing the adrenal glands and gonads to synthesise both 17-alpha-hydroxylated glucocorticoids and sex steroids respectively (Kagimoto et al. 1998). Defects in CYP17A1 can cause Adrenal hyperplasia 5 (AH5), a form of congenital adrenal hyperplasia (CAH), a common recessive disease due to defective synthesis of cortisol and sex steroids. Mutations causing combined 17-alpha-hydroxylase/17,20-lyase deficiency include S106P, R96W, W17*, R362C, W406R and R96Q (Lin et al. 1991, Laflamme et al. 1996, Suzuki et al. 1998, Martin et al. 2003, Brooke et al. 2006). Mutations causing isolated 17,20-lyase deficiency are R358Q and R347H (Geller et al. 1997, Van den Akker et al. 2002).
Failed reaction: it does not take place, and no products form. Normal inputs: NADPH + P4 + O2 + H+
Compartment: cytosol
Defective catalyst: CYP17A1 mutants [endoplasmic reticulum membrane], lacking its normal steroid 17-alpha-monooxygenase activity (EC 1.14.14.19, 1.14.14.32)
Where:
  P4 = progesterone
  CYP17A1 mutants = any of CYP17A1 R347H, CYP17A1 R358Q, CYP17A1 R362C, CYP17A1 R96Q, CYP17A1 R96W, CYP17A1 S106P, CYP17A1 W17*, CYP17A1 W406R
PMID: 16569739, 1714904, 8550762, 2843762, 14671162, 9435441, 12466376, 9326943

Step 2. Defective CYP17A1 does not cleave 17aHPROG
Steroid 17-alpha-hydroxylase/17,20 lyase (CYP17A1) mediates both 17-alpha-hydroxylase and 17,20-lyase activity, allowing the adrenal glands and gonads to synthesise both 17-alpha-hydroxylated glucocorticoids and sex steroids respectively (Kagimoto et al. 1998). Defects in CYP17A1 can cause Adrenal hyperplasia 5 (AH5), a form of congenital adrenal hyperplasia (CAH), a common recessive disease due to defective synthesis of cortisol and sex steroids. Mutations causing combined 17-alpha-hydroxylase/17,20-lyase deficiency include S106P, R96W, W17*, R362C, W406R and R96Q (Lin et al. 1991, Laflamme et al. 1996, Suzuki et al. 1998, Martin et al. 2003, Brooke et al. 2006). Mutations causing isolated 17,20-lyase deficiency are R358Q and R347H (Geller et al. 1997, Van den Akker et al. 2002).
Failed reaction: it does not take place, and no products form. Normal inputs: NADPH + O2 + 17aHPROG + H+
Compartment: cytosol
Defective catalyst: CYP17A1 mutants [endoplasmic reticulum membrane], lacking its normal steroid 17-alpha-monooxygenase activity (EC 1.14.14.19, 1.14.14.32)
Where:
  17aHPROG = 17alpha-hydroxyprogesterone
PMID: 16569739, 1714904, 8550762, 2843762, 14671162, 9435441, 12466376, 9326943

Step 3. Defective CYP17A1 does not 17-hydroxylate PREG
Steroid 17-alpha-hydroxylase/17,20 lyase (CYP17A1) mediates both 17-alpha-hydroxylase and 17,20-lyase activity, allowing the adrenal glands and gonads to synthesise both 17-alpha-hydroxylated glucocorticoids and sex steroids respectively (Kagimoto et al. 1998). Defects in CYP17A1 can cause Adrenal hyperplasia 5 (AH5), a form of congenital adrenal hyperplasia (CAH), a common recessive disease due to defective synthesis of cortisol and sex steroids. Mutations causing combined 17-alpha-hydroxylase/17,20-lyase deficiency include S106P, R96W, W17*, R362C, W406R and R96Q (Lin et al. 1991, Laflamme et al. 1996, Suzuki et al. 1998, Martin et al. 2003, Brooke et al. 2006). Mutations causing isolated 17,20-lyase deficiency are R358Q and R347H (Geller et al. 1997, Van den Akker et al. 2002).
Failed reaction: it does not take place, and no products form. Normal inputs: NADPH + PREG + O2 + H+
Compartment: cytosol
Defective catalyst: CYP17A1 mutants [endoplasmic reticulum membrane], lacking its normal steroid 17-alpha-monooxygenase activity (EC 1.14.14.19, 1.14.14.32)
Where:
  PREG = pregnenolone
PMID: 16569739, 1714904, 8550762, 2843762, 14671162, 9435441, 12466376, 9326943

Participating genes (1): CYP17A1